Organism: Aliivibrio salmonicida (strain LFI1238) (Vibrio salmonicida (strain LFI1238))

Regulator: HTH-type transcriptional repressor PurR, gene purR (VSAL_I1983), UniProt B6EH86
  Function: Is the main repressor of the genes involved in the de novo synthesis of purine nucleotides, regulating purB, purC, purEK, purF, purHD, purL, purMN and guaBA expression. PurR is allosterically activated to bind its cognate DNA by binding the purine corepressors, hypoxanthine or guanine, thereby effecting transcription repression.

Pathway: purine nucleotide biosynthesis (purine metabolism) in Aliivibrio salmonicida (strain LFI1238) (Vibrio salmonicida (strain LFI1238)).
